Reaction: NADP+ + (R)-Indan-1-ol <-> H+ + NADPH + Indanone (SABIO-RK)

Homo sapiens: 3alpha-hydroxysteroid dehydrogenase (A-specific) (EC 1.1.1.213), AKR1C2 (P52895). Source: Structural and functional comparison of two human liver dihydrodiol dehydrogenases associated with 3 alpha-hydroxysteroid dehydrogenase activity (PMID 1554355).
  (R)-Indan-1-ol + NADP+ => Indanone + H+ + NADPH; tissue liver; rate law Michaelis-Menten; pH 7.4, 25 °C; kcat 0.005 s^-1, concentration((R)-Indan-1-ol) 0.0005 M, concentration(NADP+) 0.00025 M
Homo sapiens: 3alpha-hydroxysteroid dehydrogenase (B-specific) (EC 1.1.1.50), AKR1C4 (P17516). Source: Structural and functional comparison of two human liver dihydrodiol dehydrogenases associated with 3 alpha-hydroxysteroid dehydrogenase activity (PMID 1554355).
  (R)-Indan-1-ol + NADP+ => NADPH + Indanone + H+; tissue liver; rate law Michaelis-Menten; pH 7.4, 25 °C; concentration(NADP+) 0.00025 M, Km((R)-Indan-1-ol) 0.0003 M, kcat 0.2667 s^-1
Mus musculus: carbonyl reductase (NADPH) (EC 1.1.1.184), Cbr2 (P08074). Source: Enzymatic characteristics and subcellular distribution of a short-chain dehydrogenase/reductase family protein, P26h, in hamster testis and epididymis (PMID 11141073).
  NADP+ + (R)-Indan-1-ol => Indanone + NADPH; tissue lung; rate law Michaelis-Menten; pH 7, 25 °C; Vmax/Km((R)-Indan-1-ol) 0.165 katal M^-1 g^-1, Km((R)-Indan-1-ol) 0.00294 M, Vmax 0.000465 katal g^-1, concentration(NADP+) 0.00025 M
Mus musculus: 3(or 17)alpha-hydroxysteroid dehydrogenase (EC 1.1.1.209), Akr1c21 (Q91WR5). Source: Characterization of two isoforms of mouse 3(17)alpha-hydroxysteroid dehydrogenases of the aldo-keto reductase family (PMID 15577209).
  (R)-Indan-1-ol + NADP+ => H+ + NADPH + Indanone; tissue kidney; rate law Michaelis-Menten; recombinant; pH 7, 25 °C; kcat/Km((R)-Indan-1-ol) 833.3 M^-1 s^-1, Km((R)-Indan-1-ol) 0.00037 M, concentration(NADP+) 0.00025 M, kcat 0.3167 s^-1
  (R)-Indan-1-ol + NADP+ => NADPH + Indanone + H+; tissue kidney; rate law Michaelis-Menten; recombinant; pH 7, 25 °C; concentration(NADP+) 0.00025 M, kcat/Km((R)-Indan-1-ol) 1167 M^-1 s^-1, kcat 0.45 s^-1, Km((R)-Indan-1-ol) 0.00037 M
  (R)-Indan-1-ol + NADP+ => NADPH + H+ + Indanone; tissue kidney; inhibited by Hexestrol; IC50(Hexestrol) 3e-07 ± 5e-08 M
  (R)-Indan-1-ol + NADP+ => NADPH + Indanone + H+; tissue kidney; inhibited by Hexestrol; IC50(Hexestrol) 2e-07 ± 6e-08 M
  (R)-Indan-1-ol + NADP+ => Indanone + NADPH + H+; tissue kidney; inhibited by Dienestrol; IC50(Dienestrol) 6.8e-06 ± 7e-07 M
  (R)-Indan-1-ol + NADP+ => H+ + NADPH + Indanone; tissue kidney; inhibited by Dienestrol; IC50(Dienestrol) 5.7e-06 ± 5e-07 M
  NADP+ + (R)-Indan-1-ol => H+ + Indanone + NADPH; tissue kidney; inhibited by Diethylstilbestrol; IC50(Diethylstilbestrol) 6e-06 ± 9e-07 M
  NADP+ + (R)-Indan-1-ol => H+ + Indanone + NADPH; tissue kidney; inhibited by Diethylstilbestrol; IC50(Diethylstilbestrol) 4e-06 ± 3e-07 M
  NADP+ + (R)-Indan-1-ol => Indanone + H+ + NADPH; tissue kidney; inhibited by Estradiol-17beta; IC50(Estradiol-17beta) 3.5e-06 ± 1e-07 M
  (R)-Indan-1-ol + NADP+ => Indanone + H+ + NADPH; tissue kidney; inhibited by Estradiol-17beta; IC50(Estradiol-17beta) 4.5e-06 ± 2e-07 M